SART1: pathway-derived functional interactions
Reactome functional interaction network. Organism: Homo sapiens.

SART1 acts on [catalysis, shared input] ACIN1, BUD13, MFAP1, PNN, PQBP1, PRPF38A, RBMX2, RNPS1, SAP18, SNIP1, UBL5, WBP11, WBP4, ZMAT2.
SART1 is functionally linked, without direction, to [same complex, shared input] ALYREF, CDC40, CHERP, DDX39B, DDX42, DDX46, DDX5, DHX15, DHX9, FUS, GTF2F1, GTF2F2, HNRNPA1, HNRNPA2B1, HNRNPA3, HNRNPC, HNRNPD, HNRNPF, HNRNPH1, HNRNPH2, HNRNPK, HNRNPL, HNRNPM, HNRNPR, HNRNPU, IK, MTREX, NCBP1, NCBP2, PCBP1, PCBP2, PHF5A, POLR2A, POLR2B, POLR2C, POLR2D, POLR2E, POLR2F, POLR2G, POLR2H, POLR2I, POLR2J, POLR2K, POLR2L, PRP4K, PRPF40A, PTBP1, PUF60, RBM10, RBM17, RBM25, RBM39, RBM5, RBMX, SF3A1, SF3A2, SF3A3, SF3B1, SF3B2, SF3B3, SF3B4, SF3B5, SF3B6, SMNDC1, SMU1, SNRNP70, SNRPA, SNRPA1, SNRPB, SNRPB2, SNRPC, SNRPD1, SNRPD2, SNRPD3, SNRPE, SNRPF, SNRPG, SNRPN, SRRM1, SRRM2, SRRT, SRSF1, SRSF10, SRSF11, SRSF12, SRSF2, SRSF3, SRSF4, SRSF5, SRSF6, SRSF7, SRSF8, SRSF9, TCERG1, TRA2B, U2AF1, U2AF1L4, U2AF2, U2SURP, YBX1.
SART1 is functionally linked, without direction, to [same complex] DDX23, EFTUD2, LSM2, LSM3, LSM4, LSM5, LSM6, LSM7, LSM8, PPIH, PRPF3, PRPF31, PRPF4, PRPF6, PRPF8, RBM42, SNRNP200, SNRNP27, SNRNP40, SNU13, TXNL4A, USP39.
SART1 is functionally linked, without direction, to [shared input] CCAR1, DNAJC8, HTATSF1, PPP1R8, SUGP1.